Reaction: H(+) + 5alpha-campestan-3-one + O2 + NADPH = NADP(+) + (22S,24R)-22-hydroxy-5alpha-ergostan-3-one + H2O
Mass and charge balanced.
Compounds:
- H(+) (MNXM1; mnx:PROTON), H, charge 1, SMILES [H+]
- 5alpha-campestan-3-one (MNXM735167; chebi:18533), C28H48O, charge 0, SMILES CC(C)[C@H](C)CC[C@@H](C)[C@H]1CC[C@H]2[C@@H]3CC[C@H]4CC(=O)CC[C@]4(C)[C@H]3CC[C@]12C
- O2 (MNXM735438; chebi:15379), O2, charge 0, SMILES O=O
- NADPH (MNXM738702; chebi:57783), C21H26N7O17P3, charge -4, SMILES NC(=O)C1=CN([C@@H]2O[C@H](COP(=O)([O-])OP(=O)([O-])OC[C@H]3O[C@@H](N4C=NC5=C4N=CN=C5N)[C@H](OP(=O)([O-])[O-])[C@@H]3O)[C@@H](O)[C@H]2O)C=CC1
- NADP(+) (MNXM5; chebi:58349), C21H25N7O17P3, charge -3, SMILES NC(=O)C1=CC=C[N+]([C@@H]2O[C@H](COP(=O)([O-])OP(=O)([O-])OC[C@H]3O[C@@H](N4C=NC5=C4N=CN=C5N)[C@H](OP(=O)([O-])[O-])[C@@H]3O)[C@@H](O)[C@H]2O)=C1
- (22S,24R)-22-hydroxy-5alpha-ergostan-3-one (MNXM730419; chebi:59411), C28H48O2, charge 0, SMILES CC(C)[C@H](C)C[C@H](O)[C@@H](C)[C@H]1CC[C@H]2[C@@H]3CC[C@H]4CC(=O)CC[C@]4(C)[C@H]3CC[C@]12C
- H2O (WATER; mnx:WATER), H2O, charge 0, SMILES [H]O[H]

The same reaction in each source database:
- ModelSEED: NADPH + O2 + H+ + 5alpha-Campestan-3-one = H2O + NADP + 22alpha-Hydroxy-5alpha-campestan-3-one

Names: 5alpha-Campestan-3-one,NADPH:brassinosteroid C22alpha-hydroxylase; R07453
EC numbers: 1.14.13.-
Source identifiers: ModelSEED rxn07286
MetaNetX MNXR196012
